# 2-hydroxy-4-(methylsulfanyl)butanoate S-methyltransferase
EC 2.1.1.373
Class: Transferases > Transferring one-carbon groups > Methyltransferases
Systematic name: S-adenosyl-L-methionine:(2R)-2-hydroxy-4-(methylsulfanyl)butanoate S-methyltransferase
Also called: dsyB (gene name); methylthiohydroxybutyrate methyltransferase; MTHB methyltransferase

## Reaction
S-adenosyl-L-methionine + (2R)-2-hydroxy-4-(methylsulfanyl)butanoate = S-adenosyl-L-homocysteine + (2R)-4-(dimethylsulfaniumyl)-2-hydroxybutanoate

## Reactions in KEGG
S-Adenosyl-L-methionine + (2R)-2-Hydroxy-4-(methylsulfanyl)butanoate <=> S-Adenosyl-L-homocysteine + (2R)-4-(Dimethylsulfaniumyl)-2-hydroxybutanoate (R12666)

## Substrates
S-adenosyl-L-methionine; (2R)-2-hydroxy-4-(methylsulfanyl)butanoate

## Products
S-adenosyl-L-homocysteine; (2R)-4-(dimethylsulfaniumyl)-2-hydroxybutanoate

## Pathways
Sulfur metabolism (map00920)
Metabolic pathways (map01100)
Microbial metabolism in diverse environments (map01120)

## Comment
The enzyme, characterized from the marine bacterium Labrenzia aggregata, participates in the biosynthesis of dimethylsulfoniopropanoate (DMSP). A eukaryotic enzyme that shares little sequence similarity with the bacterial enzyme was identified in many marine phytoplankton species.

## Orthologs
2-hydroxy-4-(methylsulfanyl)butanoate S-methyltransferase (dsyB, K24666)

## History
EC 2.1.1.373 created 2020

## References
Summers PS et al. Identification and stereospecificity of the first three enzymes of 3-dimethylsulfoniopropionate biosynthesis in a chlorophyte alga. Plant Physiol 116:369-378 (1998)
Curson AR et al. Dimethylsulfoniopropionate biosynthesis in marine bacteria and identification of the key gene in this process. Nat Microbiol 2:17009 (2017) PMID:28191900
Kageyama H et al. Dimethylsulfoniopropionate biosynthesis in a diatom Thalassiosira pseudonana: Identification of a gene encoding MTHB-methyltransferase. Arch Biochem Biophys 645:100-106 (2018) PMID:29574051
Curson ARJ et al. DSYB catalyses the key step of dimethylsulfoniopropionate biosynthesis in many phytoplankton. Nat Microbiol 3:430-439 (2018) PMID:29483657
